Compound: Cypridina luciferin
KEGG compound C02825

## Properties
* Formula: C22H27N7O
* Exact mass: 405.2277
* Mol weight: 405.50

## Reactions
* Cypridina luciferin + Oxygen <=> Oxidized Cypridina luciferin + hn + CO2 (R04063, EC 1.13.12.6)

## Cross-references
* CAS: 7273-34-9
* PubChem: 5773
* ChEBI: 17073
* NIKKAJI: J433.666F
